SBML model, repository egonw/xenobiotic-metabolism: WP2536

Publication: PMID 8960070, PMID 12815172

P450-mediated biotransformation pathway of colchicine with the CYP3A4, while colchicine inhibits the expression of this enzyme.


Species
- 2DMC: symbol species_0; initial 0
- 3DMC: symbol species_1; initial 0
- Colchicine: symbol species_2; initial 0
- CYP3A4: symbol species_3; initial 0; UniProt P08684 CYP3A4

Reactions
1. id31016: Colchicine => CYP3A4
   PMID 12815172
2. b7125 (biochemical reaction): Colchicine => 2DMC
   catalyst: CYP3A4
   PMID 8960070
3. id2b3f4a18 (biochemical reaction): Colchicine => 3DMC
   catalyst: CYP3A4
   PMID 8960070